Pathway figure: Clinical Perspective of Low Carbohydrate Ketogenic Diets: A Narrative Review
Paper: A Clinical Perspective of Low Carbohydrate Ketogenic Diets: A Narrative Review. Samir Giuseppe Sukkar, et al. Front Nutr. 2021;8:642628. PMC8310928, F5

Caption: Warburg effect. The Warburg effect is a form of modified cell metabolism observed in many neoplastic cells where, unlike normal differentiated cells, which rely primarily on mitochondrial oxidative phosphorylation to generate the energy needed for cellular processes, relies on aerobic glycolysis. Aerobic glycolysis is an apparently inefficient way of generating adenosine 5'-triphosphate (ATP), compared to oxidative phosphorylation which allows the production of ATP by the oxidative disruption of pyruvate in mitochondria. However, the rate of glucose metabolism through aerobic glycolysis is higher, so that lactate production from glucose takes place 10–100 times faster than complete glucose oxidation in mitochondria. The metabolic difference observed by Warburg adapts cancer cells to hypoxic (oxygen deficient) conditions within solid tumors and derives largely from the same mutations of oncogenes and tumor suppressor genes that cause the other abnormal characteristics of cancer cells. Hypoxic conditions could induce HIF1A, a major regulator of glucose metabolism, and activate the expression of key enzymes for glycolysis. The high use of glucose in aerobic glycolysis, in addition to the high production of ATP, and the increase in the pathway of pentose phosphates, both essential for the anabolic processes necessary to support cell proliferation, is associated with the production of high levels of lactate and the acidification of the tumor microenvironment which plays a favorable role to the growth of neoplastic. CAV, Caveolin; Gln, Glutamine; MCT, Monocarboxylated transporter; OXPHOS, Oxidative phosphorylation.
